Type: protein
Organism: Homo sapiens

Curated causal relations that act on it:
1. Ub:E2 (complex: E2 conjugating enzyme, Ubiquitin) up-regulates the activity of [this protein] by ubiquitination.
  Evidence (PMID 34199813; Homo sapiens): The ubiquitination process is mediated sequentially by three classes of enzymes consisting of a Ub-activating enzyme E1, a Ub-conjugating enzyme E2, and a Ub ligase E3. Ub is first activated by E1 in an adenosine 5′-triphosphate (ATP)-dependent manner t

Regulated entity: TRIM61
Identifier: Q5EBN2
Protein name: Putative tripartite motif-containing protein 61